Organism: Homo sapiens
Source: DisGeNet, disease

Members (3):
DYNC1H1, NAIP, SMN1

Category: HMN (Hereditary Motor Neuropathy) Proximal Type I